PAU4 (SGD:S000004453)
Organism: Saccharomyces cerevisiae S288C
Type: Gene Ontology causal activity model

Annotated activities:
- PAU4 has no recorded biological process [no data found: GO_REF:0000015]
- PAU4 has no recorded molecular function [no data found: GO_REF:0000015]
Other statements:
- PAU4 (located in fungal-type vacuole) [high throughput direct assay: PMID 26928762]